PucR family transcriptional regulator, purine catabolism regulatory protein
KEGG ortholog K09684
Symbol: pucR

Functional classification
* KEGG Orthology (KO) > Brite Hierarchies > Protein families: genetic information processing > Transcription factors
* Transcription factors > Prokaryotic type > Other transcription factors > Others

Genes in model organisms
* Bacillus subtilis subsp. subtilis 168: pucR

Cross-references
* COG: COG2508

References
* Schultz AC et al. Functional analysis of 14 genes that constitute the purine catabolic pathway in Bacillus subtilis and evidence for a novel regulon controlled by the PucR transcription activator. J Bacteriol 183:3293-302 (2001) doi:10.1128/JB.183.11.3293-3302.2001
* Beier L et al. Transcription analysis of the Bacillus subtilis PucR regulon and identification of a cis-acting sequence required for PucR-regulated expression of genes involved in purine catabolism. J Bacteriol 184:3232-41 (2002) doi:10.1128/jb.184.12.3232-3241.2002
